MNXR161218: Phospholipid: diacylglycerol acyltransferase (16:1(9Z)/20:4(5Z,8Z,11Z,14Z)/16:0)

Reaction: 1,2-Diacyl-sn-glycerol(16:1(9Z)/20:4(5Z,8Z,11Z,14Z)) (MNXM1091528) + Phosphatidylcholine(22:6(4Z,7Z,10Z,13Z,16Z,19Z)/16:0) (MNXM1093810) = 1-22:6(4Z,7Z,10Z,13Z,16Z,19Z)-2-lysophosphatidylcholine (MNXM1091655) + Triacylglycerol (16:1(9Z)/20:4(5Z,8Z,11Z,14Z)/16:0) (MNXM1094199)
Not balanced or not checked.
Compounds:
- 1,2-Diacyl-sn-glycerol(16:1(9Z)/20:4(5Z,8Z,11Z,14Z)) (MNXM1091528; biggM:12dgr1619Z204n6)
- Phosphatidylcholine(22:6(4Z,7Z,10Z,13Z,16Z,19Z)/16:0) (MNXM1093810; biggM:pc226n3160)
- 1-22:6(4Z,7Z,10Z,13Z,16Z,19Z)-2-lysophosphatidylcholine (MNXM1091655; biggM:1agpc226)
- Triacylglycerol (16:1(9Z)/20:4(5Z,8Z,11Z,14Z)/16:0) (MNXM1094199; biggM:tag1619Z204n6160)

The same reaction in each source database:
- BiGG PLDAGAT_HDE_ARA_PALM_PC_7_c (Phospholipid: diacylglycerol acyltransferase (16:1(9Z)/20:4(5Z,8Z,11Z,14Z)/16:0)): 1-22:6(4Z,7Z,10Z,13Z,16Z,19Z)-2-lysophosphatidylcholine + Triacylglycerol (16:1(9Z)/20:4(5Z,8Z,11Z,14Z)/16:0) = Phosphatidylcholine(22:6(4Z,7Z,10Z,13Z,16Z,19Z)/16:0) + 1,2-Diacyl-sn-glycerol(16:1(9Z)/20:4(5Z,8Z,11Z,14Z))
